FRMPD4 (FERM and PDZ domain containing 4)
Signalling relations curated in SPIKE. Organism: Homo sapiens.

Interacts with: STK36 (Y2H) [PMID 12421765]